Reaction: UDPglucuronate <-> UDP-D-galacturonate (SABIO-RK)

Anabaena flos-aquae: UDP-glucuronate 4-epimerase (EC 5.1.3.6). Source: Uridine diphosphate galacturonate 4-epimerase from the blue-green alga Anabaena flos-aquae (PMID 4150793).
  - UDPglucuronate => UDP-D-galacturonate; rate law Michaelis-Menten; pH 7.5, 25 °C; Km(UDPglucuronate) 3.7e-05 M
  - UDP-D-galacturonate => UDPglucuronate; rate law Michaelis-Menten; pH 7.5, 25 °C; Km(UDP-D-galacturonate) 1.2e-05 M
  - UDPglucuronate => UDP-D-galacturonate; inhibited by NAD+; rate law Competitive inhibition; pH 7.5, 25 °C; concentration(UDPglucuronate) 7.6e-06 to 3.4e-05 M, Ki(NAD+) 0.0068 M, concentration(NAD+) 0 to 0.024 M
  - UDPglucuronate => UDP-D-galacturonate; inhibited by NADP+; rate law Competitive inhibition; pH 7.5, 25 °C; Ki(NADP+) 0.0024 M, concentration(NADP+) 0 to 0.012 M, concentration(UDPglucuronate) 7.6e-06 to 3.4e-05 M
  - UDPglucuronate => UDP-D-galacturonate; inhibited by UMP; rate law Allosteric inhibition; pH 7.5, 25 °C; concentration(UDPglucuronate) 3.3e-05 to 0.00031 M, concentration(UMP) 0 to 0.00175 M, Hill coefficient(UMP) 1.6
  - UDPglucuronate => UDP-D-galacturonate; inhibited by UDPxylose; rate law Allosteric inhibition; pH 7.5, 25 °C; concentration(UDPxylose) 0 to 0.0025 M, concentration(UDPglucuronate) 3.3e-05 to 0.00031 M, Hill coefficient(UDPxylose) 2.1
  - UDPglucuronate => UDP-D-galacturonate; inhibited by UDPglucose; rate law Competitive inhibition; pH 7.5, 25 °C; Ki(UDPglucose) 0.00015 M, concentration(UDPglucose) 0 to 0.0005 M, concentration(UDPglucuronate) 1.6e-05 to 3.6e-05 M
  - UDPglucuronate => UDP-D-galacturonate
  - UDPglucuronate => UDP-D-galacturonate; inhibited by AMP
Arabidopsis thaliana: UDP-glucuronate 4-epimerase (EC 5.1.3.6), GAE4 (O22141). Source: The biosynthesis of UDP-galacturonic acid in plants. Functional cloning and characterization of Arabidopsis UDP-D-glucuronic acid 4-epimerase (PMID 15563616).
  - UDPglucuronate => UDP-D-galacturonate; rate law Michaelis-Menten; recombinant; pH 7.6, 37 °C; concentration(unknown compound) 0.001 mg/ml, Km(UDPglucuronate) 0.00072 M, kcat/Km(UDPglucuronate) 3.2e+04 M^-1 s^-1, concentration(UDPglucuronate) 0.001 M, Keq 1.9, kcat 24 s^-1
Arabidopsis thaliana: UDP-glucuronate 4-epimerase (EC 5.1.3.6), GAE1 (Q9M0B6). Source: The biosynthesis of D-Galacturonate in plants. functional cloning and characterization of a membrane-anchored UDP-D-Glucuronate 4-epimerase from Arabidopsis (PMID 15247385).
  - UDPglucuronate => UDP-D-galacturonate; rate law Michaelis-Menten; recombinant; pH 7.6, 25 °C; concentration(UDPglucuronate) 0 to 0.0004 M, concentration(unknown compound) 0.4 mg/ml, Km(UDPglucuronate) 0.00019 M